MNXR192974: citrate synthase (unknown stereospecificity)

Reaction: Hydroxycitric acid + CoA = glycolyl-CoA + 2 H(+) + oxaloacetate + H2O
Mass and charge balanced.
Compounds:
- Hydroxycitric acid (MNXM1106692; chebi:176344), C6H8O8, charge 0, SMILES O=C(O)CC(O)(C(=O)O)C(O)C(=O)O
- CoA (MNXM727276; chebi:57287), C21H32N7O16P3S, charge -4, SMILES CC(C)(COP(=O)([O-])OP(=O)([O-])OC[C@H]1O[C@@H](N2C=NC3=C2N=CN=C3N)[C@H](O)[C@@H]1OP(=O)([O-])[O-])[C@@H](O)C(=O)NCCC(=O)NCCS
- glycolyl-CoA (MNXM1132260; metacycM:CPD-22847), C23H34N7O18P3S, charge -4, SMILES CC(C)(COP(=O)([O-])OP(=O)([O-])OC[C@H]1O[C@@H](N2C=NC3=C2N=CN=C3N)[C@H](O)[C@@H]1OP(=O)([O-])[O-])[C@@H](O)C(=O)NCCC(=O)NCCSC(=O)CO
- H(+) (MNXM1; mnx:PROTON), H, charge 1, SMILES [H+]
- oxaloacetate (MNXM46; chebi:16452), C4H2O5, charge -2, SMILES O=C([O-])CC(=O)C(=O)[O-]
- H2O (WATER; mnx:WATER), H2O, charge 0, SMILES [H]O[H]
EC numbers: 2.3.3.16 (citrate synthase (unknown stereospecificity))

The same reaction in each source database:
- MetaCyc RXN-21228: glycolyl-CoA + H2O + oxaloacetate => 1,2-dihydroxypropane-1,2,3-tricarboxylate + coenzyme A + H+
